REC102 (SGD:S000004321)
GO-CAM causal activity model. Organism: Saccharomyces cerevisiae S288C.

Annotated activities:
- REC102 has no recorded molecular function [GO_REF:0000015]
- REC102 acts in reciprocal meiotic recombination [PMID 1732169]
- REC102 acts in meiotic DNA double-strand break formation [PMID 9334324]
Other statements:
- REC102 (located in condensed nuclear chromosome) [PMID 15044957]